Kinetic measurements of one enzymatic reaction
Homo sapiens: taurochenodeoxycholate 6alpha-hydroxylase (EC 1.14.14.57), CYP3A4 (P08684). Source: Influence of lipophilicity on the interactions of hydroxy stilbenes with cytochrome P450 3A4 (PMID 15369802).
  forward direction; rate law Michaelis-Menten; pH 7.4, 37 °C; Km(3,5-Dihydroxy-4'-O-methoxystilbene) 4.2e-05 ± 7e-06 M, concentration(unknown compound) 4.67e-08 M, kcat 0.043 s^-1, Vmax 3.017e-13 ± 1.833e-14 mol/s, kcat/Km(3,5-Dihydroxy-4'-O-methoxystilbene) 1020 M^-1 s^-1, concentration(3,5-Dihydroxy-4'-O-methoxystilbene) 5e-06 to 0.00015 M

Reaction: H+ + NADPH + O2 + 3,5-Dihydroxy-4'-O-methoxystilbene <-> H2O + NADP+ + Trihydroxy-4'-O-methoxystilbene (SABIO-RK)